Organism: Homo sapiens
Source: ICELLNET complex, subfamily

Members (21):
IL18, IL18R1, IL18RAP, IL1A, IL1B, IL1F10, IL1R1, IL1R2, IL1RAP, IL1RAPL1, IL1RAPL2, IL1RL1, IL1RL2, IL1RN, IL33, IL36A, IL36B, IL36G, IL36RN, IL37, SIGIRR

Category: IL1 family